Pnpla3, patatin-like phospholipase domain containing 3 (Mus musculus)

Lipid-related gene in the LIPID MAPS Proteome Database (LMP002161). Gene ID 116939. UniProt Q91WW7.

Synonyms: Adpn
Map Location: 15 15 E3
Similarity: Contains patatin domain.
GO function: diolein transacylation activity (IEA); mono-olein transacylation activity (IEA); phospholipase A2 activity (IEA); triglyceride lipase activity (IEA)
GO process: triglyceride biosynthetic process (IEA)
GO component: membrane (IDA)
Domains: Acyl transferase/acyl hydrolase/lysophospholipase; Patatin/Phospholipase A2-related